# Zinc
Organism: Homo sapiens

Receptors in cell-cell communication lists:
ADRB2 (Beta-2 adrenergic receptor): listed by MEBOCOST; metabolite receptor
GABRA1 (Gamma-aminobutyric acid receptor subunit alpha-1): listed by MEBOCOST; metabolite receptor
GABRA2 (Gamma-aminobutyric acid receptor subunit alpha-2): listed by MEBOCOST; metabolite receptor
GABRA3 (Gamma-aminobutyric acid receptor subunit alpha-3): listed by MEBOCOST; metabolite receptor
GABRA4 (Gamma-aminobutyric acid receptor subunit alpha-4): listed by MEBOCOST; metabolite receptor
GABRA5 (Gamma-aminobutyric acid receptor subunit alpha-5): listed by MEBOCOST; metabolite receptor
GABRA6 (Gamma-aminobutyric acid receptor subunit alpha-6): listed by MEBOCOST; metabolite receptor
GLRA1 (Glycine receptor subunit alpha-1): listed by MEBOCOST; metabolite receptor
GLRA2 (Glycine receptor subunit alpha-2): listed by MEBOCOST; metabolite receptor
GLRA3 (Glycine receptor subunit alpha-3): listed by MEBOCOST; metabolite receptor
GLRB (Glycine receptor subunit beta): listed by MEBOCOST; metabolite receptor
GPR39 (G protein-coupled receptor 39): listed by MEBOCOST; metabolite receptor
TRPM1 (Transient receptor potential cation channel subfamily M member 1): listed by MEBOCOST; metabolite receptor; channel
TRPM2 (Transient receptor potential cation channel subfamily M member 2): listed by MEBOCOST; metabolite receptor
ZACN (Ligand-gated cation channel ZACN): listed by MEBOCOST; metabolite channel